Reaction: UMP + D-glucopyranose 1-phosphate + 2 H(+) = UDP-alpha-D-glucose + H2O
Mass and charge balanced.

The same reaction in each source database:
- BiGG: D-Glucose 1-phosphate + 2 H+ + UMP C9H11N2O9P = H2O H2O + UDPglucose
- SABIO-RK: H2O + UDPglucose = UMP + D-Glucose 1-phosphate
- VMH: Water + UDPglucose => 2 h + D-Glucose 1-phosphate + UMP
- VMH: Water + UDPglucose => 2 h + UMP + D-Glucose 1-phosphate

Names: UDP-glucose glucophosphohydrolase; UDPglucose pyrophosphohydrolase; UDPglucose pyrophosphohydrolase Pyrimidine metabolism / Starch and sucrose metabolism; UDP-sugar diphosphatase; ATP diphosphatase; nucleotide diphosphatase
EC numbers: 3.6.1.45 (UDP-sugar diphosphatase); 3.6.1.8 (ATP diphosphatase); 3.6.1.9 (nucleotide diphosphatase)
Source identifiers: BiGG UDPGP, BiGG UDPGPpp, BiGG r0093, SABIO-RK 446, VMH UDPGP, VMH r0093
MetaNetX MNXR152256
